GNG4: innate immunity interactions
Curated in InnateDB. Organism: Homo sapiens.

GOPC physically interacts with GNG4 (physical interaction). peptide array, PMID 18754678; fluorescence polarization spectroscopy, PMID 18754678